Type: synthetic organic

Targets:
A1 receptor [ADORA1] (agonist, full agonist; pKi 6.2; human; PMID 12109910)
A2A receptor [ADORA2A] (agonist, full agonist; pKi 6.2; human; PMID 12109910)
A3 receptor [ADORA3] (agonist, full agonist; pKi 8.2; human; PMID 12109910)

Ligand: PENECA